Arhgap9 (MGI:MGI:2143764)
Organism: Mus musculus
Type: Gene Ontology causal activity model

Annotated activities:
- Arhgap9 has GTPase activator activity [sequence orthology: GO_REF:0000008]